1,6-anhydro-N-acetylmuramate degradation in Burkholderia thailandensis (strain ATCC 700388 / DSM 13276 / CCUG 48851 / CIP 106301 / E264)

Class: Amino-sugar metabolism

Member: Anhydro-N-acetylmuramic acid kinase, gene anmK (BTH_I1239), UniProt Q2SZ63, EC 2.7.1.170
  1,6-anhydro-N-acetyl-beta-muramate + ATP + H2O = N-acetyl-D-muramate 6-phosphate + ADP + H(+) [RHEA:24952]
  Evidence for the pathway: by sequence model
